Organism: Homo sapiens
Source: miRTarBase
Content: experimentally tested microRNA to target interactions; genes are those of the organism named

Weak evidence from HITS-CLIP, PMID 19536157 (6):
- DFFB (DNA fragmentation factor subunit beta)
- TSPAN11 (tetraspanin 11)
- ALDH1A3 (aldehyde dehydrogenase 1 family member A3)
- SDR9C7 (short chain dehydrogenase/reductase family 9C member 7)
- TFDP2 (transcription factor Dp-2)
- SUCO (SUN domain containing ossification factor)

Weak evidence from HITS-CLIP, PMID 23313552 (3):
ZNF426, ANP32B, CHTOP

Weak evidence from HITS-CLIP, PMID 23824327 (8):
- KCNJ10 (potassium inwardly rectifying channel subfamily J member 10)
- CTBS (chitobiase)
- TMEM87B (transmembrane protein 87B)
- TMEM192 (transmembrane protein 192)
- TYW3 (tRNA-yW synthesizing protein 3 homolog)
- TENT4B (terminal nucleotidyltransferase 4B)
- ALDOA (aldolase, fructose-bisphosphate A)
- WHAMM (WASP homolog associated with actin, golgi membranes and microtubules)

Weak evidence from HITS-CLIP, PMID 27418678 (3):
DBN1, RTKN2, PDP2

Weak evidence from PAR-CLIP, PMID 20371350 (14):
- DGAT2 (diacylglycerol O-acyltransferase 2)
- HRH2 (histamine receptor H2)
- SET (SET nuclear proto-oncogene)
- CDT1 (chromatin licensing and DNA replication factor 1)
- TRIM67 (tripartite motif containing 67)
- EPM2AIP1 (EPM2A interacting protein 1)
- PTBP1 (polypyrimidine tract binding protein 1)
- ATOX1 (antioxidant 1 copper chaperone)
- BCL2L12 (BCL2 like 12)
- CHORDC1 (cysteine and histidine rich domain containing 1)
- EN2 (engrailed homeobox 2)
- TIMM8A (translocase of inner mitochondrial membrane 8A)
- UNC119B (unc-119 lipid binding chaperone B)
- IWS1 (interacts with SUPT6H, CTD assembly factor 1)

Weak evidence from PAR-CLIP, PMID 21572407 (14):
- SAR1A (secretion associated Ras related GTPase 1A)
- SPTLC1 (serine palmitoyltransferase long chain base subunit 1)
- PRORP (protein only RNase P catalytic subunit)
- AURKA (aurora kinase A)
- ARID5B (AT-rich interaction domain 5B)
- SLC25A44 (solute carrier family 25 member 44)
- PURB (purine rich element binding protein B)
- FIG4 (FIG4 phosphoinositide 5-phosphatase)
- SPRED3 (sprouty related EVH1 domain containing 3)
- CNN3 (calponin 3)
- SMARCE1 (SWI/SNF related BAF chromatin remodeling complex subunit E1)
- MTHFR (methylenetetrahydrofolate reductase)
- PPIF (peptidylprolyl isomerase F)
- TSPYL1 (TSPY like 1)

Weak evidence from PAR-CLIP, PMID 22012620 (3):
FRK, SOD2, SULT1B1

Weak evidence from PAR-CLIP, PMID 22100165 (8):
- IKZF5 (IKAROS family zinc finger 5)
- MLLT11 (MLLT11 transcription factor 7 cofactor)
- IFFO1 (intermediate filament family orphan 1)
- ZBTB4 (zinc finger and BTB domain containing 4)
- CLIC4 (CLIC family member 4)
- SCML4 (Scm polycomb group protein like 4)
- OR2D2 (olfactory receptor family 2 subfamily D member 2)
- MMP15 (matrix metallopeptidase 15)

Weak evidence from PAR-CLIP, PMID 23446348 (11):
RPL35A, ACTR2, HOXD8, CREBZF, SLC7A1, PPP1R9B, STK4, SLC25A37, BUB3, SSU72, BGN

Weak evidence from PAR-CLIP, PMID 23592263 (79):
- PLA2G2F (phospholipase A2 group IIF)
- SDC4 (syndecan 4)
- UBTF (upstream binding transcription factor)
- TMEM43 (transmembrane protein 43)
- PACSIN1 (protein kinase C and casein kinase substrate in neurons 1)
- PPM1H (protein phosphatase, Mg2+/Mn2+ dependent 1H)
- VPS4A (vacuolar protein sorting 4 homolog A)
- NAV2 (neuron navigator 2)
- HMGXB3 (HMG-box containing 3)
- NXN (nucleoredoxin)
- DNAJC8 (DnaJ heat shock protein family (Hsp40) member C8)
- PSMD11 (proteasome 26S subunit, non-ATPase 11)
- B4GALT1 (beta-1,4-galactosyltransferase 1)
- PABPC1L2A (poly(A) binding protein cytoplasmic 1 like 2A)
- HILPDA (hypoxia inducible lipid droplet associated)
- TFAP2A (transcription factor AP-2 alpha)
- SNU13 (small nuclear ribonucleoprotein 13)
- GPHA2 (glycoprotein hormone subunit alpha 2)
- MANEA (mannosidase endo-alpha)
- SAMD4B (sterile alpha motif domain containing 4B)
- ID3 (inhibitor of DNA binding 3)
- CES2 (carboxylesterase 2)
- RGMB (repulsive guidance molecule BMP co-receptor b)
- SEMA4G (semaphorin 4G)
- F3 (coagulation factor III, tissue factor)
- IGFBP4 (insulin like growth factor binding protein 4)
- IFNLR1 (interferon lambda receptor 1)
- KLHDC8B (kelch domain containing 8B)
- STARD3 (StAR related lipid transfer domain containing 3)
- VMA21 (vacuolar ATPase assembly factor VMA21)
- IP6K1 (inositol hexakisphosphate kinase 1)
- KREMEN1 (kringle containing transmembrane protein 1)
- RNF111 (ring finger protein 111)
- PRRC2B (proline rich coiled-coil 2B)
- ANKRD45 (ankyrin repeat domain 45)
- NOVA2 (NOVA alternative splicing regulator 2)
- ZFYVE27 (zinc finger FYVE-type containing 27)
- SEH1L (SEH1 like nucleoporin)
- TAOK1 (TAO kinase 1)
- GID4 (GID complex subunit 4 homolog)
- LINC00598 (long independently transcribed non-coding RNA 598)
- IDS (iduronate 2-sulfatase)
- DDB1 (damage specific DNA binding protein 1)
- CNNM4 (cyclin and CBS domain divalent metal cation transport mediator 4)
- NECAB3 (N-terminal EF-hand calcium binding protein 3)
- WRN (WRN RecQ like helicase)
- BLOC1S2 (biogenesis of lysosomal organelles complex 1 subunit 2)
- ABHD2 (abhydrolase domain containing 2, acylglycerol lipase)
- HDAC5 (histone deacetylase 5)
- ZBTB7B (zinc finger and BTB domain containing 7B)
- SLC26A9 (solute carrier family 26 member 9)
- RAB5B (RAB5B, member RAS oncogene family)
- SPINDOC (spindlin interactor and repressor of chromatin binding)
- SDK1 (sidekick cell adhesion molecule 1)
- NDUFA11 (NADH:ubiquinone oxidoreductase subunit A11)
- NOLC1 (nucleolar and coiled-body phosphoprotein 1)
- REEP5 (receptor accessory protein 5)
- TXNIP (thioredoxin interacting protein)
- PABPC1L2B (poly(A) binding protein cytoplasmic 1 like 2B)
- GATAD2B (GATA zinc finger domain containing 2B)
- SESN2 (sestrin 2)
- NFAT5 (nuclear factor of activated T cells 5)
- UBE4B (ubiquitination factor E4B)
- SLC7A5 (solute carrier family 7 member 5)
- TOB2 (transducer of ERBB2, 2)
- TMPRSS5 (transmembrane serine protease 5)
- TNRC6B (trinucleotide repeat containing adaptor 6B)
- CDC42SE1 (CDC42 small effector 1)
- ZC3HAV1L (ZC3HAV1 like)
- FAM168A (family with sequence similarity 168 member A)
- CALR (calreticulin)
- TPI1 (triosephosphate isomerase 1)
- NLRP6 (NLR family pyrin domain containing 6)
- LGALS3BP (galectin 3 binding protein)
- TBC1D2B (TBC1 domain family member 2B)
- DDX11 (DEAD/H-box helicase 11)
- SDC2 (syndecan 2)
- FARSA (phenylalanyl-tRNA synthetase subunit alpha)
- TIPE3 (TNF alpha induced protein 8 like 3)

Weak evidence from PAR-CLIP, PMID 24398324 (5):
LONRF3, MAG, PLCG2, SDE2, SYPL1

Weak evidence from PAR-CLIP, PMID 26701625 (40):
ADGRF2P, ALDH4A1, AMOTL2, BZW1, C10orf95, C1orf115, CCDC9B, CDCP1, CFL1, CHERP, CHP1, CTXN1, EIF4H, ELFN2, FBRS, FKBP4, HDGF, LYPLA2, MIDN, NACC2, NIBAN2, PHC2, PTPA, PTPN18, RFESD,
RHBDF2, RPL13A, SMARCD1, SOCS7, SPATA2, SYT7, TMEM127, TMEM138, TMEM201, USP12, USP22, WBP2, ZNF436, ZNF496, ZNF787

Weak evidence from PAR-CLIP, PMID 27292025 (5):
- MLXIP (MLX interacting protein)
- DRG1 (developmentally regulated GTP binding protein 1)
- LRCH3 (leucine rich repeats and calponin homology domain containing 3)
- C3orf52 (chromosome 3 open reading frame 52)
- TMED4 (transmembrane p24 trafficking protein 4)

microRNA: hsa-miR-6876-5p
